Quercetin
Equus caballus, Comparative Toxicogenomics Database, MeSH D011794

Interactions in context:
- Quercetin binds to and results in decreased activity of BCHE protein (PMID 19596285)

Effects on cell and tissue processes:
- Quercetin results in decreased androgen metabolic process, in Microsomes, Liver (PMID 24479850)
- [Quercetin results in decreased androgen metabolic process] which results in decreased chemical synthesis of 11-hydroxytestosterone, in Microsomes, Liver (PMID 24479850)
- [Quercetin results in decreased androgen metabolic process] which results in decreased chemical synthesis of 6 beta-hydroxytestosterone, in Microsomes, Liver (PMID 24479850)
